violacein biosynthesis (MetaCyc pathway; reactions matched in BKMS-react)

- no enzyme assigned; spontaneous reaction (EC 0.0.0.0): protodeoxyviolaceinate + dioxygen + H+ = prodeoxyviolacein + CO2 + H2O
   note: natural substrates
   ids: MetaCyc RXN-13346; BRENDA BR53161
-  (EC SPONTANEOUS); spontaneous reaction (EC 0.0.0.0): deoxyviolaceinate + O2 + H+ = deoxyviolacein + CO2 + H2O
   note: natural substrates
   ids: MetaCyc RXN-13345; BRENDA BR53162
-  (EC 1.4.3); 7-chloro-L-tryptophan oxidase (EC 1.4.3.23): L-tryptophan + O2 = 2-imino-3-(indol-3-yl)propanoate + H2O2
   note: natural substrates
   ids: MetaCyc RXN-10922; BRENDA BS440306
- dichlorochromopyrrolate synthase (EC 1.21.98.2): 2-imino-3-(indol-3-yl)propanoate + hydrogen peroxide = N-[2-(carboxylatoamino)-1,2-bis(1H-indol-3-yl)ethyl]carbamate + H2O
   note: natural substrates
   ids: MetaCyc RXN-18167
- no enzyme assigned: N-[2-(carboxylatoamino)-1,2-bis(1H-indol-3-yl)ethyl]carbamate + H+ = protodeoxyviolaceinate + ammonium + CO2
   note: This reaction is an overall summary of two different reactions, connected by an unknown intermediate. |FRAME: CPD-11890| is enzymatically converted by the product of |FRAME: G-15141| to an unidentified, short-lived, dimeric intermediate which is then enzymatically converted to |FRAME: CPD-14320| by the product of |FRAME: G-15143| (reviewed in |CITS: [21779844]|).; natural substrates
   ids: MetaCyc RXN-13340
- protodeoxyviolaceinate monooxygenase (EC 1.14.13.217); violacein synthase (EC 1.14.13.224): protodeoxyviolaceinate + NADPH + O2 = protoviolaceinate + NADP+ + H2O
   note: natural substrates
   ids: MetaCyc RXN-13341,RXN-13344; BRENDA BR51577
- protodeoxyviolaceinate monooxygenase (EC 1.14.13.217); violacein synthase (EC 1.14.13.224): protodeoxyviolaceinate + NADH + O2 = protoviolaceinate + NAD+ + H2O
   note: natural substrates
   ids: MetaCyc RXN-13341_WOP,RXN-13344_WOP; BRENDA BR51577_WOP
- violacein synthase (EC 1.14.13.224): protoviolaceinate + NADPH + O2 = violaceinate + NADP+ + H2O
   note: natural substrates
   ids: MetaCyc RXN-13342; BRENDA BR51738
- violacein synthase (EC 1.14.13.224): protoviolaceinate + NADH + O2 = violaceinate + NAD+ + H2O
   note: natural substrates
   ids: MetaCyc RXN-13342_WOP; BRENDA BR51738_WOP
- no enzyme assigned; spontaneous reaction (EC 0.0.0.0): protoviolaceinate + O2 + H+ = proviolacein + CO2 + H2O
   note: natural substrates
   ids: MetaCyc RXN-13347; BRENDA BR53163
-  (EC SPONTANEOUS); spontaneous reaction (EC 0.0.0.0): violaceinate + O2 + H+ = violacein + CO2 + H2O
   note: natural substrates
   ids: MetaCyc RXN-13343; BRENDA BR53164
Gene names in square brackets are Swiss-Prot proteins with that EC number.